MNXR205838: reaction in the MetaNetX namespace

Reaction: PMF (MNXM01) [side 1] + INDOMETHACIN glucuronide (MNXM156792) [side 1] = PMF (MNXM01) [side 2] + INDOMETHACIN glucuronide (MNXM156792) [side 2]
Mass and charge balanced. Transport between compartments.
Compounds:
- PMF (MNXM01; mnx:PMF), H, charge 1, SMILES [H+]
- INDOMETHACIN glucuronide (MNXM156792; chebi:184406), C25H24ClNO10, charge 0, SMILES COC1=CC2=C(C=C1)N(C(=O)C1=CC=C(Cl)C=C1)C(C)=C2CC(=O)O[C@@H]1O[C@H](C(=O)O)[C@@H](O)[C@H](O)[C@H]1O

The same reaction in each source database:
- VMH IMN_GLCt2: h [extracellular] + Indomethacin Glucuronide [extracellular] => h [cytosol] + Indomethacin Glucuronide [cytosol]
- VMH IMN_GLCt2pp: h [periplasm] + Indomethacin Glucuronide [periplasm] => h [cytosol] + Indomethacin Glucuronide [cytosol]
